# alpha-D-Mannoheptulopyranose
KEGG compound C08236
Also called: Mannoheptulose

Properties:
  Formula: C7H14O7
  Exact mass: 210.0740
  Mol weight: 210.18

Cross-references:
  CAS: 654-29-5
  PubChem: 10435
  ChEBI: 28657
  NIKKAJI: J92.816J
